Signalling family: Signaling by Lectin
Organism: Homo sapiens
Source: CellPhoneDB v5

Ligand -> receptor pairs (+ joins subunits):
CLEC2A -> KLRF2 (ligand-receptor; PMID 24223577)
CLEC2B -> KLRF1 (ligand-receptor; PMID 24223577)

Ligand-side genes: CLEC2A (C-type lectin domain family 2 member A); CLEC2B (C-type lectin domain family 2 member B)
Receptor genes: KLRF1 (Killer cell lectin-like receptor subfamily F member 1); KLRF2 (Killer cell lectin-like receptor subfamily F member 2)